MNXR94702: 1-acylglycerophosphoethanolamine O-acyltransferase (18:1(11Z)/18:2(9Z,12Z))

Reaction: 1-Acyl-sn-glycero-3-phosphoethanolamine (18:1(11Z)) (MNXM145879) + (9Z,12Z)-octadecadienoyl-CoA (MNXM735506) = 1-(11Z-octadecenoyl)-2-(9Z,12Z-octadecadienoyl)-sn-glycero-3-phosphoethanolamine (MNXM71650) + CoA (MNXM727276)
Not balanced or not checked.

The same reaction in each source database:
- BiGG 1AGPEAT18111Z1829Z12Z (1-acylglycerophosphoethanolamine O-acyltransferase (18:1(11Z)/18:2(9Z,12Z))): Coenzyme A + Phosphatidylethanolamine (18:1(11Z)/18:2(9Z,12Z)) = Linoleic coenzyme A + 1-Acyl-sn-glycero-3-phosphoethanolamine (18:1(11Z))
- ModelSEED rxn35147 (1-acylglycerophosphoethanolamine O-acyltransferase (18:1(11Z)/18:2(9Z,12Z)); R_1AGPEAT18111Z1829Z12Z): 1-Acyl-sn-glycero-3-phosphoethanolamine (18:1(11Z)) + linoleic coenzyme A = CoA + phosphatidylethanolamine (18:1(11Z)/18:2(9Z,12Z))
